RHEA:32675: alpha,alpha-trehalase

Enzyme classification: EC 3.2.1.28, alpha,alpha-trehalase
Equation: alpha,alpha-trehalose + H2O = alpha-D-glucose + beta-D-glucose
Left side:
- alpha,alpha-trehalose [α,α-trehalose]: CHEBI:16551; formula C12H22O11, charge 0; SMILES OC[C@H]1O[C@H](O[C@H]2O[C@H](CO)[C@@H](O)[C@H](O)[C@H]2O)[C@H](O)[C@@H](O)[C@@H]1O
- H2O [water]: CHEBI:15377; formula H2O, charge 0; SMILES O
Right side:
- alpha-D-glucose [α-D-glucose]: CHEBI:17925; formula C6H12O6, charge 0; SMILES OC[C@H]1O[C@H](O)[C@H](O)[C@@H](O)[C@@H]1O
- beta-D-glucose [β-D-glucose]: CHEBI:15903; formula C6H12O6, charge 0; SMILES OC[C@H]1O[C@@H](O)[C@H](O)[C@@H](O)[C@@H]1O
Reaction SMILES (left to right): OC[C@H]1O[C@H](O[C@H]2O[C@H](CO)[C@@H](O)[C@H](O)[C@H]2O)[C@H](O)[C@@H](O)[C@@H]1O.[H]O[H]>>OC[C@H]1O[C@H](O)[C@H](O)[C@@H](O)[C@@H]1O.OC[C@H]1O[C@@H](O)[C@H](O)[C@@H](O)[C@@H]1O
Status: approved, chemically balanced.
Gene Ontology function: GO:0004555 alpha,alpha-trehalase activity
Cross-references: EcoCyc TREHALA-RXN; MetaCyc TREHALA-RXN; KEGG R00010

Enzymes curated in Swiss-Prot (118 proteins, 83 organisms):
- Apis mellifera (Honeybee): Trehalase (A8J4S9; experimental; PMID:11826961, PMID:17827701)
- Arabidopsis thaliana (Mouse-ear cress): TRE1, Trehalase (Q9SU50; physiological direction left-to-right; experimental; PMID:21426427)
- Beauveria bassiana (strain ARSEF 2860) (White muscardine disease fungus) (Tritirachium shiotae): NTH1, Cytosolic neutral trehalase (J5K1E2; experimental; PMID:20630729)
- Candida albicans (strain SC5314 / ATCC MYA-2876) (Yeast): ATC1, Cell wall acid trehalase ATC1 (Q5AAU5; experimental; PMID:15252058, PMID:19336219)
- Escherichia coli (strain K12): treA, Periplasmic trehalase (P13482; experimental; PMID:17455176, PMID:19123216); treF, Cytoplasmic trehalase (P62601; by sequence model)
- Homo sapiens (Human): TREH, Trehalase (O43280; experimental; PMID:8773341, PMID:9427547)
- Klebsiella phage KP34 (Bacteriophage KP34): 44, Tail tubular protein A (D1L2Y9; experimental; PMID:29273737)
- Mycobacterium tuberculosis (strain ATCC 25618 / H37Rv): Rv2402, Trehalase (P71741; experimental; PMID:17319935)
- Mycolicibacterium smegmatis (strain ATCC 700084 / mc(2)155) (Mycobacterium smegmatis): MSMEG_4535, Trehalase (A0R0W9; experimental; PMID:17319935)
- Oryctolagus cuniculus (Rabbit): TREH, Trehalase (P19813; experimental; PMID:1697585)
- Saccharomyces cerevisiae (strain ATCC 204508 / S288c) (Baker's yeast): NTH1, Cytosolic neutral trehalase (P32356; experimental; PMID:22320399, PMID:29087344, PMID:10527941, PMID:8444853); NTH2, Probable trehalase (P35172); ATH1, Periplasmic acid trehalase ATH1 (P48016; experimental; PMID:8764988, PMID:19703229, PMID:7502577)
- Schizosaccharomyces pombe (strain 972 / ATCC 24843) (Fission yeast): ntp1, Cytosolic neutral trehalase (O42893; experimental; PMID:12153582, PMID:12943532)
- Sulfolobus acidocaldarius (strain ATCC 33909 / DSM 639 / JCM 8929 / NBRC 15157 / NCIMB 11770): treH1, Trehalase 1 (Q4J7W0; experimental; PMID:29574614, PMID:29642287); treH2, Trehalase 2 (Q4J9D4; experimental; PMID:29574614)
- Thermoplasma acidophilum (strain ATCC 25905 / DSM 1728 / JCM 9062 / NBRC 15155 / AMRC-C165): Ta0286, Trehalase (Q9HLE2; experimental; PMID:25979886)
- Thermoplasma volcanium (strain ATCC 51530 / DSM 4299 / JCM 9571 / NBRC 15438 / GSS1): TV1338, Trehalase (Q978S7; experimental; PMID:25979886)
- Aspergillus nidulans (strain FGSC A4 / ATCC 38163 / CBS 112.46 / NRRL 194 / M139) (Emericella nidulans): treB, Cytosolic neutral trehalase (O42777; curator inference; PMID:10320571); treA, Acid trehalase (P78617)
- Bombyx mori (Silk moth): Trehalase (P32358)
- Botrytis cinerea (strain B05.10) (Noble rot fungus) (Botryotinia fuckeliana): TRE1, Cytosolic neutral trehalase (A0A384JRP0; curator inference; PMID:16946258)
- Candida albicans (Yeast): NTC1, Cytosolic neutral trehalase (P52494; curator inference; PMID:9421900)
- Candida glabrata (Yeast) (Torulopsis glabrata): ATH1, Periplasmic/secreted acid trehalase ATH1 (M1RNJ8; curator inference; PMID:26411890, PMID:33146242)
- Citrobacter koseri (strain ATCC BAA-895 / CDC 4225-83 / SGSC4696): treA, Periplasmic trehalase (A8AFT6; by sequence model)
- Dictyostelium discoideum (Social amoeba): treh, Trehalase (Q54QZ5; by similarity)
- Drosophila melanogaster (Fruit fly): Treh, Trehalase (Q9W2M2; by similarity)
- Eremothecium gossypii (strain ATCC 10895 / CBS 109.51 / FGSC 9923 / NRRL Y-1056) (Yeast) (Ashbya gossypii): NTH2, Probable trehalase (Q757L1)
- Escherichia coli (strain 55989 / EAEC): treF, Cytoplasmic trehalase (B7L603; by sequence model); treA, Periplasmic trehalase (B7LGV7; by sequence model)
- Escherichia coli (strain ATCC 8739 / DSM 1576 / NBRC 3972 / NCIMB 8545 / WDCM 00012 / Crooks): treA, Periplasmic trehalase (B1IU96; by sequence model); treF, Cytoplasmic trehalase (B1J0B4; by sequence model)
- Escherichia coli (strain K12 / DH10B): treF, Cytoplasmic trehalase (B1X7X4; by sequence model); treA, Periplasmic trehalase (B1XAN8; by sequence model)
- Escherichia coli (strain K12 / MC4100 / BW2952): treA, Periplasmic trehalase (C4ZTN8; by sequence model); treF, Cytoplasmic trehalase (C4ZW66; by sequence model)
- Escherichia coli (strain SE11): treF, Cytoplasmic trehalase (B6I385; by sequence model); treA, Periplasmic trehalase (B6I9Q8; by sequence model)
- Escherichia coli (strain SMS-3-5 / SECEC): treA, Periplasmic trehalase (B1LHA4; by sequence model); treF, Cytoplasmic trehalase (B1LJ63; by sequence model)
- Escherichia coli (strain UTI89 / UPEC): treF, Cytoplasmic trehalase (Q1R584; by sequence model); treA, Periplasmic trehalase (Q1RCP3; by sequence model)
- Escherichia coli O127:H6 (strain E2348/69 / EPEC): treF, Cytoplasmic trehalase (B7UL72; by sequence model); treA, Periplasmic trehalase (B7UQ86; by sequence model)
- Escherichia coli O139:H28 (strain E24377A / ETEC): treA, Periplasmic trehalase (A7ZKW9; by sequence model); treF, Cytoplasmic trehalase (A7ZT60; by sequence model)
- Escherichia coli O157:H7: treF, Cytoplasmic trehalase (P62602; by sequence model); treA, Putative periplasmic trehalase (Q8XDH7; by sequence model)
- Escherichia coli O157:H7 (strain EC4115 / EHEC): treF, Cytoplasmic trehalase (B5YVG5; by sequence model)
- Escherichia coli O17:K52:H18 (strain UMN026 / ExPEC): treA, Periplasmic trehalase (B7N408; by sequence model); treF, Cytoplasmic trehalase (B7NEG2; by sequence model)
- Escherichia coli O1:K1 / APEC: treA, Periplasmic trehalase (A1AAC5; by sequence model); treF, Cytoplasmic trehalase (A1AH61; by sequence model)
- Escherichia coli O45:K1 (strain S88 / ExPEC): treF, Cytoplasmic trehalase (B7MEM1; by sequence model); treA, Periplasmic trehalase (B7MK99; by sequence model)
- Escherichia coli O6:H1 (strain CFT073 / ATCC 700928 / UPEC): treA, Periplasmic trehalase (Q8CW46; by sequence model); treF, Cytoplasmic trehalase (Q8FCI4; by sequence model)
- Escherichia coli O6:K15:H31 (strain 536 / UPEC): treF, Cytoplasmic trehalase (Q0TBT4; by sequence model); treA, Periplasmic trehalase (Q0TIH3; by sequence model)
- Escherichia coli O7:K1 (strain IAI39 / ExPEC): treF, Cytoplasmic trehalase (B7NNF3; by sequence model); treA, Periplasmic trehalase (B7NUW3; by sequence model)
- Escherichia coli O8 (strain IAI1): treA, Periplasmic trehalase (B7LXB1; by sequence model); treF, Cytoplasmic trehalase (B7M3D0; by sequence model)
- Escherichia coli O81 (strain ED1a): treF, Cytoplasmic trehalase (B7N1V9; by sequence model)
- Escherichia coli O9:H4 (strain HS): treA, Periplasmic trehalase (A7ZZD1; by sequence model); treF, Cytoplasmic trehalase (A8A5X9; by sequence model)
- Escherichia fergusonii (strain ATCC 35469 / DSM 13698 / CCUG 18766 / IAM 14443 / JCM 21226 / LMG 7866 / NBRC 102419 / NCTC 12128 / CDC 0568-73): treF, Cytoplasmic trehalase (B7LSZ0; by sequence model)
- Kluyveromyces lactis (strain ATCC 8585 / CBS 2359 / DSM 70799 / NBRC 1267 / NRRL Y-1140 / WM37) (Yeast) (Candida sphaerica): NTH1, Cytosolic neutral trehalase (P49381; curator inference; PMID:9075620)
- Mus musculus (Mouse): Treh, Trehalase (Q9JLT2; by similarity)
- Neurospora crassa (strain ATCC 24698 / 74-OR23-1A / CBS 708.71 / DSM 1257 / FGSC 987): treB, Cytosolic neutral trehalase (O42783; by similarity)
- Oryza sativa subsp. japonica (Rice): Os10g0521000, Probable trehalase (Q9FWC1)
- Pimpla hypochondriaca (Parasitoid wasp): tre1, Trehalase (Q8MMG9)
- Pseudomonas aeruginosa (strain ATCC 15692 / DSM 22644 / CIP 104116 / JCM 14847 / LMG 12228 / 1C / PRS 101 / PAO1): treA, Periplasmic trehalase (Q9I165; by sequence model)
- Pyricularia oryzae (strain 70-15 / ATCC MYA-4617 / FGSC 8958) (Rice blast fungus) (Magnaporthe oryzae): NTH1, Cytosolic neutral trehalase (O42622; by similarity)
- Ralstonia nicotianae (strain ATCC BAA-1114 / GMI1000) (Ralstonia solanacearum): treA, Periplasmic trehalase (Q8XT38; by sequence model)
- Saccharomyces cerevisiae (strain CEN.PK113-7D) (Baker's yeast): CENPK1137D_1727, Periplasmic acid trehalase ATC1 (N1P212; curator inference; PMID:15128531)
- Salmonella agona (strain SL483): treA, Periplasmic trehalase (B5F4F0; by sequence model); treF, Cytoplasmic trehalase (B5F9H0; by sequence model)
- Salmonella arizonae (strain ATCC BAA-731 / CDC346-86 / RSK2980): treF, Cytoplasmic trehalase (A9MLK7; by sequence model)
- Salmonella choleraesuis (strain SC-B67): treF, Cytoplasmic trehalase (Q57IL9; by sequence model); treA, Periplasmic trehalase (Q57NL6; by sequence model)
- Salmonella dublin (strain CT_02021853): treF, Cytoplasmic trehalase (B5FKM4; by sequence model); treA, Periplasmic trehalase (B5FTN7; by sequence model)
- Salmonella enteritidis PT4 (strain P125109): treA, Periplasmic trehalase (B5R2X4; by sequence model); treF, Cytoplasmic trehalase (B5R404; by sequence model)
- Salmonella gallinarum (strain 287/91 / NCTC 13346): treA, Periplasmic trehalase (B5R904; by sequence model); treF, Cytoplasmic trehalase (B5RGS3; by sequence model)
- Salmonella heidelberg (strain SL476): treF, Cytoplasmic trehalase (B4T8D8; by sequence model)
- Salmonella newport (strain SL254): treA, Periplasmic trehalase (B4SUI9; by sequence model); treF, Cytoplasmic trehalase (B4SWF1; by sequence model)
- Salmonella paratyphi A (strain AKU_12601): treA, Periplasmic trehalase (B5BI56; by sequence model)
- Salmonella paratyphi A (strain ATCC 9150 / SARB42): treA, Periplasmic trehalase (Q5PI73; by sequence model)
- Salmonella paratyphi B (strain ATCC BAA-1250 / SPB7): treA, Periplasmic trehalase (A9MVX4; by sequence model)
- Salmonella paratyphi C (strain RKS4594): treF, Cytoplasmic trehalase (C0Q162; by sequence model); treA, Periplasmic trehalase (C0Q337; by sequence model)
- Salmonella schwarzengrund (strain CVM19633): treA, Periplasmic trehalase (B4TXW7; by sequence model); treF, Cytoplasmic trehalase (B4TZ02; by sequence model)
- Salmonella typhi: treA, Putative periplasmic trehalase (P59765; by sequence model); treF, Cytoplasmic trehalase (Q8Z277; by sequence model)
- Salmonella typhimurium (strain LT2 / SGSC1412 / ATCC 700720): treF, Cytoplasmic trehalase (Q8ZLC8; by sequence model); treA, Periplasmic trehalase (Q8ZP20; by sequence model)
- Shigella boydii serotype 18 (strain CDC 3083-94 / BS512): treF, Cytoplasmic trehalase (B2U4I7; by sequence model)
- Shigella boydii serotype 4 (strain Sb227): treF, Cytoplasmic trehalase (Q31VA6; by sequence model)
- Shigella dysenteriae serotype 1 (strain Sd197): treA, Periplasmic trehalase (Q32H09; by sequence model)
- Shigella flexneri: treF, Cytoplasmic trehalase (Q83PS8; by sequence model); treA, Periplasmic trehalase (Q83RP6; by sequence model)
- Shigella flexneri serotype 5b (strain 8401): treF, Cytoplasmic trehalase (Q0SZB4; by sequence model); treA, Periplasmic trehalase (Q0T5J8; by sequence model)
- Shigella sonnei (strain Ss046): treF, Cytoplasmic trehalase (Q3YWJ3; by sequence model)
- Tenebrio molitor (Yellow mealworm beetle): Trehalase (P32359)
- Trichophyton mentagrophytes (strain ATCC MYA-4681 / CBS 112371) (Arthroderma benhamiae): ARB_03719, Cell wall acid trehalase ARB_03719 (D4B5H9; by similarity)
- Verticillium dahliae (strain VdLs.17 / ATCC MYA-4575 / FGSC 10137) (Verticillium wilt): PT1, Neutral trehalase PT1 (G2X015; physiological direction left-to-right; curator inference; PMID:38203466)
- Xanthomonas campestris pv. campestris (strain 8004): treA, Periplasmic trehalase (Q4UZ12; by sequence model)
- Xanthomonas campestris pv. campestris (strain ATCC 33913 / DSM 3586 / NCPPB 528 / LMG 568 / P 25): treA, Periplasmic trehalase (Q8P519; by sequence model)
- Xanthomonas campestris pv. campestris (strain B100): treA, Periplasmic trehalase (B0RNH1; by sequence model)
- Xanthomonas citri pv. citri (strain 306): treA, Periplasmic trehalase (Q8PPT1; by sequence model)
- Xanthomonas oryzae pv. oryzae (strain MAFF 311018): treA, Periplasmic trehalase (Q2NYS3; by sequence model)

Literature: PMID:7104311, PMID:19897915
